MNXR200060: reaction in the MetaNetX namespace

Reaction: a reduced two electron carrier + 13-oxo-(9Z,11E)-octadecadienoate = (13S)-hydroxy-(9Z,11E)-octadecadienoate + Acceptor
Not balanced or not checked.
Compounds:
- a reduced two electron carrier (MNXM36; metacycM:Donor-H2), H4*, charge 0, SMILES [H][*]([H])([H])[H]
- 13-oxo-(9Z,11E)-octadecadienoate (MNXM726010; chebi:90781), C18H29O3, charge -1, SMILES CCCCCC(=O)/C=C/C=C\CCCCCCCC(=O)[O-]
- (13S)-hydroxy-(9Z,11E)-octadecadienoate (MNXM730620; chebi:90850), C18H31O3, charge -1, SMILES CCCCC[C@H](O)/C=C/C=C\CCCCCCCC(=O)[O-]
- Acceptor (MNXM8975; keggC:C00028)

The same reaction in each source database:
- MetaCyc RXN-23461: 13(S)-HODE + an oxidized electron carrier => 13-oxo-9Z,11E-ODE + a reduced two electron carrier
